chemokine_receptor_ccr
Organism: Homo sapiens
Source: CellPhoneDB, receptor class

Members (10):
- CCR1, CCR10, CCR2, CCR3, CCR4, CCR5, CCR6, CCR7, CCR8, CCR9